Organism: Homo sapiens
Source: Almen2009, classes

Members (13):
- SLC6A1, SLC6A11, SLC6A12, SLC6A14, SLC6A15, SLC6A16, SLC6A17, SLC6A18, SLC6A19, SLC6A3, SLC6A5, SLC6A6, SLC6A9

Category: Other;SLC;SLC6